Adam17 (a disintegrin and metallopeptidase domain 17)
Mus musculus, PhosphoSitePlus regulatory sites

Protein type: EC 3.4.24.86; Membrane protein, integral; Motility/polarity/chemotaxis; Protease
UniProt: Q9Z0F8

Modified sites with a known effect (3):
- Y702 phosphorylation: DKKLDKQyESLSLFH | function: activity, induced; molecular association, regulation; intracellular localization | protein binding: FAK (induced) | note: cell surface localization,  TGFB1 upregulation | PMID 29361535
- T735 phosphorylation: KPFPAPQtPGRLQAL | function: activity, induced; molecular association, regulation; intracellular localization; enzymatic activity, induced | process: carcinogenesis, induced; signaling pathway regulation | protein binding: FAK (induced) | note: induces sheddase activity; cell surface localization,  TGFB1 upregulation ; induces Prss14/Epithin ectodomain shedding; T735A mutation induced altered localization of TACE. Wild-type TACE colocalized with calregulin an ER marker. T735E colocalizes with components of the protein secretory pathway. ; Astagaloside-III-dependent EGFR-pathway activation | PMID 15923650; 29361535; 32197276; 32241917
- S794 phosphorylation: NSSTAAKsFEDLTDH | function: molecular association, regulation; enzymatic activity, induced | protein binding: PLK2 (induced) | note: facilitates the sheddase activity of TACE | PMID 24338472
